Reaction: AH2 (MNXM1102421) + (R)-6-hydroxynicotine (MNXM2303) = A (MNXM35) + (R)-nicotine (MNXM9500) + H2O (WATER)
Not balanced or not checked.
Compounds:
- AH2 (MNXM1102421; seedM:cpd11610)
- (R)-6-hydroxynicotine (MNXM2303; chebi:58413), C10H15N2O, charge 1, SMILES C[NH+]1CCC[C@@H]1C1=CN=C(O)C=C1
- A (MNXM35; chebi:13193), H4*, charge 0, SMILES [H][*]([H])([H])[H]
- (R)-nicotine (MNXM9500; chebi:79008), C10H15N2, charge 1, SMILES C[NH+]1CCC[C@@H]1C1=CN=CC=C1
- H2O (WATER; mnx:WATER), H2O, charge 0, SMILES [H]O[H]

The same reaction in each source database:
- ModelSEED: H2O + A + (R)-Nicotine = (R)-6-Hydroxynicotine + AH2

Names: R07946; nicotine 6-hydroxylase
EC numbers: 1.5.99.4 (nicotine 6-hydroxylase)
Source identifiers: ModelSEED rxn15709
MetaNetX MNXR190361
